L-valine degradation: steps and enzymes across species

Class: Amino-acid degradation. Curated in 25 organisms.

Members:
- 3-hydroxyisobutyryl-CoA hydrolase, mitochondrial (EC 3.1.2.4), 9 proteins: 3-hydroxy-2-methylpropanoyl-CoA + H2O = 3-hydroxy-2-methylpropanoate + CoA + H(+)
- 3-hydroxyisobutyrate dehydrogenase, mitochondrial (EC 1.1.1.31), 7 proteins: 3-hydroxy-2-methylpropanoate + NAD(+) = 2-methyl-3-oxopropanoate + NADH + H(+)
- Valine dehydrogenase (EC 1.4.1.23), 5 proteins: L-valine + NAD(+) + H2O = 3-methyl-2-oxobutanoate + NH4(+) + NADH + H(+)
- Probable 3-hydroxyisobutyrate dehydrogenase, mitochondrial (EC 1.1.1.31), 3 proteins: 3-hydroxy-2-methylpropanoate + NAD(+) = 2-methyl-3-oxopropanoate + NADH + H(+)
- Isobutyryl-CoA dehydrogenase, mitochondrial (EC 1.3.8.5), 3 proteins: 2-methylpropanoyl-CoA + oxidized [electron-transfer flavoprotein] + H(+) = 2-methylpropenoyl-CoA + reduced [electron-transfer flavoprotein]; (2S)-2-methylbutanoyl-CoA + oxidized [electron-transfer flavoprotein] + H(+) = (2E)-2-methylbut-2-enoyl-CoA + reduced [electron-transfer flavoprotein]; propanoyl-CoA + oxidized [electron-transfer flavoprotein] + H(+) = acryloyl-CoA + reduced [electron-transfer flavoprotein]
- Probable 3-hydroxyisobutyrate dehydrogenase (EC 1.1.1.31), 3 proteins: 3-hydroxy-2-methylpropanoate + NAD(+) = 2-methyl-3-oxopropanoate + NADH + H(+)
- 3-hydroxyisobutyrate dehydrogenase (EC 1.1.1.31), 2 proteins: 3-hydroxy-2-methylpropanoate + NAD(+) = 2-methyl-3-oxopropanoate + NADH + H(+)
- Probable 3-hydroxyisobutyrate dehydrogenase-like 2, mitochondrial (EC 1.1.1.31), 1 protein: 3-hydroxy-2-methylpropanoate + NAD(+) = 2-methyl-3-oxopropanoate + NADH + H(+)
- Probable 3-hydroxyisobutyrate dehydrogenase-like 3, mitochondrial (EC 1.1.1.31), 1 protein: 3-hydroxy-2-methylpropanoate + NAD(+) = 2-methyl-3-oxopropanoate + NADH + H(+)
- Probable 3-hydroxyisobutyryl-CoA hydrolase 2 (EC 3.1.2.4), 1 protein: 3-hydroxy-2-methylpropanoyl-CoA + H2O = 3-hydroxy-2-methylpropanoate + CoA + H(+)
- Probable 3-hydroxyisobutyryl-CoA hydrolase 3 (EC 3.1.2.4), 1 protein: 3-hydroxy-2-methylpropanoyl-CoA + H2O = 3-hydroxy-2-methylpropanoate + CoA + H(+)
- Probable 3-hydroxyisobutyrate dehydrogenase-like 1, mitochondrial (EC 1.1.1.31), 1 protein: 3-hydroxy-2-methylpropanoate + NAD(+) = 2-methyl-3-oxopropanoate + NADH + H(+)
- Branched-chain-amino-acid aminotransferase 1, mitochondrial (EC 2.6.1.42), 1 protein: L-leucine + 2-oxoglutarate = 4-methyl-2-oxopentanoate + L-glutamate; L-isoleucine + 2-oxoglutarate = (S)-3-methyl-2-oxopentanoate + L-glutamate; L-valine + 2-oxoglutarate = 3-methyl-2-oxobutanoate + L-glutamate
- 3-hydroxyisobutyryl-CoA hydrolase 1 (EC 3.1.2.-, 3.1.2.4), 1 protein: 3-hydroxy-2-methylpropanoyl-CoA + H2O = 3-hydroxy-2-methylpropanoate + CoA + H(+)
- Isobutyryl-CoA dehydrogenase, mitochondrial (EC 1.3.8.-), 1 protein: 2-methylpropanoyl-CoA + oxidized [electron-transfer flavoprotein] + H(+) = 2-methylpropenoyl-CoA + reduced [electron-transfer flavoprotein]; (2S)-2-methylbutanoyl-CoA + oxidized [electron-transfer flavoprotein] + H(+) = (2E)-2-methylbut-2-enoyl-CoA + reduced [electron-transfer flavoprotein]; propanoyl-CoA + oxidized [electron-transfer flavoprotein] + H(+) = acryloyl-CoA + reduced [electron-transfer flavoprotein]
- Small ribosomal subunit protein mS47 (EC 3.1.2.4), 1 protein: 3-hydroxy-2-methylpropanoyl-CoA + H2O = 3-hydroxy-2-methylpropanoate + CoA + H(+)
- Methylmalonate-semialdehyde dehydrogenase [acylating] (EC 1.2.1.27), 1 protein: 2-methyl-3-oxopropanoate + NAD(+) + CoA + H2O = propanoyl-CoA + hydrogencarbonate + NADH + H(+)
